CPD-10363 (cpd22651) in ModelSEED biochemistry

formula C17H26O15R2, charge 0; SMILES *C(=O)OC[C@H](CO[C@@H]1O[C@H](CO[C@@H]2O[C@H](CO)[C@H](O)[C@H](O)[C@H]2O)[C@H](O)[C@H](O)[C@H]1O)OC(*)=O

Synonyms: a (beta-D-galactosyl-(1->6)-beta-D-galactosyl)-1,2-diacyl-sn-glycerol; a 1,2-diacyl-3-O-[beta-D-galactosyl-(1->6)-beta-D-galactosyl]-sn-glycerol; a beta,beta digalactosyldiacylglycerol; an beta-D-galactosyl-beta-D-galactosyldiacylglycerol

MetaCyc CPD-10363; ChEBI 87082

Formed in:
- 2 D-Galactosyl-12-diacyl-glycerols <=> 1,2-Diacyl-sn-glycerol + CPD-10363 (rxn22718, EC 2.4.1.184)
- 2 a 1,2-diacyl-3-O-(beta-D-galactosyl)-sn-glycerol <=> CPD-10363 + a 1,2-diacyl-sn-glycerol (rxn49021)
- UDP-D-galactopyranose + a 1,2-diacyl-3-O-(beta-D-galactosyl)-sn-glycerol <=> UDP + H+ + CPD-10363 (rxn53558)
Consumed in:
- CPD-10363 + D-Galactosyl-12-diacyl-glycerols <=> 1,2-Diacyl-sn-glycerol + CPD-10364 (rxn25788, EC 2.4.1.184)